abscisic acid glucose ester beta-glucosidase (BG1, UniProt Q9SE50)

Organism: Arabidopsis thaliana
EC:  3.2.1.175

Function
Abscisic acid glucose ester beta-glucosidase is an enzyme in the endoplasmic reticulum body that catalyzes a reaction in abscisic acid glucose ester metabolism whereby abscisic acid glucose ester reforms abscisic acid. It is theorized that ABA-GE transporters are required for this enzyme to access its substrates from the cytosol. In Arabidopsis thaliana, abscisic acid glucose ester beta-glucosidase is encoded by 2 differentially expressed genes (BG1, BG2).

Reactions catalysed
abscisic acid glucose ester + Water => (S)-Abscisic acid + D-glucopyranose + Hydrogen Ion
Abscisic acid + β-D-Glucose + Hydrogen Ion <= abscisic acid glucose ester + Water